Relations of Homo sapiens DDX4 in Comparative Toxicogenomics Database, through Pathway Commons
This database curates links between chemicals and genes. Its gene-to-gene pairs are inferred by rule, often only because both genes are linked to the same chemical, so the cited papers may not show a direct effect.

DDX4 has its expression controlled by AHR [PMID 20562217].
DDX4 is affected by 7,12-dimethyltetraphene [PMID 20562217]; CGP 52608 [PMID 28238834]; aflatoxin B1 [PMID 28458013]; alpha-naphthoflavone [PMID 20562217]; benzo[a]pyrene [PMID 27901495]; cadmium atom [PMID 24376830]; valproic acid [PMID 29154799].
DDX4 is in a complex with RORA.